Lmna (lamin A)
Mus musculus, PhosphoSitePlus regulatory sites

Protein type: Cytoskeletal
UniProt: P48678

Modified sites with a known effect (2):
- S392 phosphorylation: ERLRLSPsPTSQRSR | process: chromatin organization, altered | PMID 31576060
- S404 phosphorylation: RSRGRASsHSSQSQG | function: protein degradation; intracellular localization | process: cell differentiation, induced; cytoskeletal reorganization | PMID 33462407
